Type: protein
Organism: Homo sapiens

Targets:
- [this protein] up-regulates the activity of NRXN1 by binding. PMID 18923512
- [this protein] up-regulates the activity of NRXN1 by binding. PMID 18923512
- [this protein] up-regulates the activity of NRXN2 by binding. PMID 18923512
- [this protein] up-regulates the activity of NRXN2 by binding. PMID 18923512
- [this protein] up-regulates the activity of NRXN3 by binding. PMID 18923512
- [this protein] up-regulates the activity of NRXN3 by binding. PMID 18923512
- [this protein] up-regulates the activity of DLG4 by relocalization. PMID 18923512

Regulator: NLGN4Y
Identifier: Q8NFZ3
Protein name: Neuroligin-4, Y-linked